Organism: Homo sapiens

Receptors in cell-cell communication lists:
SIRPA (Tyrosine-protein phosphatase non-receptor type substrate 1): listed by CellTalkDB, Cellinker (via LIANA), ConnectomeDB2025, ICELLNET v2, LIANA consensus, LRdb, NicheNet v2, connectomeDB2020; secreted ligand; PMID 22511785, 14531999
TLR4 (Toll-like receptor 4): listed by CellTalkDB, ConnectomeDB2025, LIANA consensus, LRdb, NicheNet v2, OmniPath ligrecextra, Ramilowski 2015, iTALK; putative; PMID 16834340, 18990700
LY96 (Lymphocyte antigen 96): listed by CellTalkDB, ConnectomeDB2025, LIANA consensus, LRdb, OmniPath ligrecextra, Ramilowski 2015, iTALK; putative; PMID 18991397, 18990700
LAIR1 (Leukocyte-associated immunoglobulin-like receptor 1): listed by ConnectomeDB2025, ICELLNET v2, LIANA consensus, NicheNet v2, connectomeDB2020; secreted ligand; PMID 24585933
ADGRE5 (Adhesion G protein-coupled receptor E5): listed by CellChatDB v2, CellPhoneDB v5; ADGRE signalling; cell-cell contact; ligand-receptor; PMID 31462748
LRP1 (Prolow-density lipoprotein receptor-related protein 1): listed by ConnectomeDB2025; inferred from the human pair; PMID 14531999
OSCAR (Osteoclast-associated immunoglobulin-like receptor): listed by ConnectomeDB2025; PMID 25716998
SIRPB1 (Signal-regulatory protein beta-1): listed by ConnectomeDB2025; PMID 22511785
TLR2 (Toll-like receptor 2): listed by ConnectomeDB2025; PMID 16834340

Ligand: SFTPD
Protein name: Pulmonary surfactant-associated protein D